RHEA:30119: dodecanoyl-[acyl-carrier-protein] hydrolase

Enzyme classification: EC 3.1.2.21, dodecanoyl-[acyl-carrier-protein] hydrolase
Equation: dodecanoyl-[ACP] + H2O = dodecanoate + holo-[ACP] + H(+)
Left side:
- dodecanoyl-[ACP]: GENERIC:9644; reactive part dodecanoyl-pantetheine-4-phosphoryl-serine residue (CHEBI:65264)
- H2O [water]: CHEBI:15377; formula H2O, charge 0; SMILES O
Right side:
- dodecanoate: CHEBI:18262; formula C12H23O2, charge -1; SMILES CCCCCCCCCCCC(=O)[O-]
- holo-[ACP]: GENERIC:9685; reactive part O-(pantetheine-4'-phosphoryl)-L-serine residue (CHEBI:64479)
- H(+) [hydron]: CHEBI:15378; formula H, charge 1; SMILES [H+]
Reaction SMILES (left to right): *N[C@@H](COP(=O)([O-])OCC(C)(C)[C@@H](O)C(=O)NCCC(=O)NCCSC(=O)CCCCCCCCCCC)C(*)=O.[H]O[H]>>CCCCCCCCCCCC(=O)[O-].*N[C@@H](COP(=O)([O-])OCC(C)(C)[C@@H](O)C(=O)NCCC(=O)NCCS)C(*)=O.[H+]
Status: approved, chemically balanced.
Gene Ontology function: GO:0016297 fatty acyl-[ACP] hydrolase activity
Cross-references: EcoCyc 3.1.2.21-RXN; MetaCyc 3.1.2.21-RXN; KEGG R04014
Specific form of: a fatty acyl-[ACP] + H2O = a fatty acid + holo-[ACP] + H(+) (RHEA:44596)

Enzymes curated in Swiss-Prot (2 proteins, 2 organisms):
- Cinnamomum camphora (Camphor tree) (Laurus camphora): FATB1, Dodecanoyl-[acyl-carrier-protein] hydrolase, chloroplastic (Q39473; experimental; PMID:7479856)
- Umbellularia californica (California bay laurel) (Tetranthera californica): FATB1, Dodecanoyl-[acyl-carrier-protein] hydrolase, chloroplastic (Q41635; experimental; PMID:1621095, PMID:28991437)

Literature: PMID:16107329, PMID:1898097, PMID:1989513, PMID:16461464
